Category: Tumour necrosis factor (TNF) receptor family
Organism: Homo sapiens
Source: scConnect, family

Members (29):
- CD27, CD40, EDA2R, EDAR, FAS, LTBR, NGFR, RELT, TNFRSF10A, TNFRSF10B, TNFRSF10C, TNFRSF10D, TNFRSF11A, TNFRSF11B, TNFRSF12A, TNFRSF13B, TNFRSF13C, TNFRSF14, TNFRSF17, TNFRSF18, TNFRSF19, TNFRSF1A, TNFRSF1B, TNFRSF21, TNFRSF25, TNFRSF4, TNFRSF6B, TNFRSF8, TNFRSF9